Organism: Homo sapiens
Source: HTRIdb
Content: experimentally verified transcription factor binding to human genes, grouped by technique and paper

Electrophoretic Mobility Shift Assay, PMID 11343253 (1):
- UGT1A1 (UDP glucuronosyltransferase family 1 member A1)

Electrophoretic Mobility Shift Assay, PMID 12869636 (1):
- CYP2C19 (cytochrome P450 family 2 subfamily C member 19)

Transcription factor: NR1I3 (nuclear receptor subfamily 1 group I member 3)
